MNXR181480: alcohol dehydrogenase [NAD(P)+]

Reaction: neoabietadienol + NADP(+) = Eicosanal + NADPH
Not balanced or not checked.
EC numbers: 1.1.1.71 (alcohol dehydrogenase [NAD(P)(+)])

The same reaction in each source database:
- ModelSEED rxn36153 (alcohol dehydrogenase [NAD(P)+]; ALCOHOL-DEHYDROGENASE-NADP+-RXN.c.metaexp.CPD-7882_CPD-8709_NADP_NADPH; alcohol dehydrogenase [NAD(P)]; alcohol:NAD(P)+ oxidoreductase; aldehyde reductase (NADPH/NADH); retinal reductase): NADP + 9 H+ + neoabietadienol = NADPH + eicosanal
